perfluoro-n-nonanoic acid
organism not stated, Comparative Toxicogenomics Database, MeSH C101816

Effects on cell and tissue processes:
- [perfluorooctanoic acid co-treated with perfluorooctane sulfonic acid co-treated with perfluorodecanoic acid co-treated with perfluoro-n-nonanoic acid co-treated with perfluorohexanesulfonic acid co-treated with perfluoroundecanoic acid] results in decreased cell death (PMID 26599974)
